Pathway figure: Salidroside Ameliorated Intermittent Hypoxia-Aggravated Endothelial Barrier Disruption and Atherosclerosis via the cAMP/PKA/RhoA Signaling Pathway
Paper: Salidroside Ameliorated Intermittent Hypoxia-Aggravated Endothelial Barrier Disruption and Atherosclerosis via the cAMP/PKA/RhoA Signaling Pathway. Linyi Li, et al. Front Pharmacol. 2021;12:723922. PMC8421548, F7
Automatic matches of the figure's words to Homo sapiens gene names (unchecked): RHOA, ROCK1, ROCK2, CDH5, TJP1, PRKAR1A, PRKAR1B, PRKAR2A, PRKAR2B, PRKACA, PRKACB, PRKACG

Caption: Schematic diagram of the potential mechanism by which salidroside protects against IH-induced ROS overproduction and barrier disruption in the endothelium. Salidroside increased intracellular cAMP levels, which subsequently activated PKA in HUVECs. Activated cAMP/PKA suppressed IH-induced elevation of RhoA and ROCK, and thereafter inhibited ROS generation. In turn, reduced ROS production inhibited RhoA/ROCK expression, breaking the vicious cycle of ROS augmentation induced by IH in the endothelium. IH, intermittent hypoxia; ROS, reactive oxygen species; RhoA, ras homolog gene family member A; ROCK, Rho-associated protein kinase; PKA, protein kinase A.
